EC 1.14.13.128: 7-methylxanthine demethylase (BRENDA)
Synonyms: 7-methylxanthine-specific N-demethylase, caffeine demethylase, heteroxanthine demethylase, methylxanthine N-demethylase, N-demethylase, NdmC, theobromine demethylase
BRENDA pathways: purine metabolism
KEGG pathways: Biosynthesis of secondary metabolites; Caffeine metabolism; Microbial metabolism in diverse environments
MetaCyc pathways: caffeine degradation I (main, plants); caffeine degradation III (bacteria, via demethylation); theophylline degradation

Protein in Pseudomonas putida: studied in [Glück 1988, Summers 2011, Dash 2006]; ndmC (M1EY73) [Summers 2012, Summers 2013, Kim 2019]; ndmA (H9N289) [Algharrawi 2017]
Natural substrates and products in Pseudomonas putida: 7-methylxanthine + O2 + NAD(P)H + H+ -> xanthine + NAD(P)+ + H2O + formaldehyde (part of the caffeine degradation pathway in Pseudomonas putida) [Summers 2011]; 1,3,7-trimethylxanthine + O2 + NAD(P)H + H+ -> 3,7-dimethylxanthine + formaldehyde + NAD(P)+ (i.e. caffeine; product: i.e. theobromine) [Dash 2006]; 1,3,7-trimethylxanthine + O2 + NADPH + H+ -> 1,3-dimethylxanthine + formaldehyde + NADP+ + H2O (i.e. caffeine; product: i.e. theophylline) [Dash 2006]; 1,3,7-trimethylxanthine + O2 + NADPH + H+ -> 1,7-dimethylxanthine + formaldehyde + NADP+ + H2O (i.e. caffeine; product: i.e. paraxanthine) [Dash 2006]; the metabolite is 1,3-dimethylxanthine, i.e. theophylline, is produced by the demethylation in the 7th position of the purine ring, mainly in fungi, overview [Dash 2006]; 7-methylxanthine + O2 + NADH + H+ -> xanthine + NAD+ + H2O + formaldehyde (specific substrate) [Summers 2012]; caffeine, paraxanthine, and theobromine are not demethylated by the enzyme [Summers 2012]; 7-methylxanthine + O2 + NADH + H+ -> xanthine + NAD+ + H2O + formaldehyde (the N7-demethylation reaction absolutely requires a unique, tightly bound protein complex composed of NdmC, NdmD, and NdmE. NdmE functions as a noncatalytic subunit that serves a structural role in the complexation of the oxygenase (NdmC) and Rieske domains (NdmD)) [Summers 2013]; no activity toward caffeine or theobromine [Summers 2013]; 7-methylxanthine + O2 + NADH + H+ -> xanthine + NAD+ + H2O + formaldehyde [Algharrawi 2017]; caffeine + O2 + NADH + H+ -> theobromine + NAD+ + H2O + formaldehyde [Algharrawi 2017]; enzyme NdmA catalyzes NADH-dependent N1-demethylation of caffeine to theobromine and theophylline to 3-methylxanthine, and subsequently to 7-methylxanthine, and xanthine. Theobromine is the major product due to highly selective N1-demethylation caffeine by NdmA. But the minor production of paraxanthine from caffeine is due to slight promiscuity of the NdmA towards the N3-position on the caffeine molecule. Direct N-demethylation of caffeine at the N3 position does not occur appreciably with the three N-demethylases involved in caffeine degradation in CBB5 [Algharrawi 2017]; 7-methylxanthine + O2 + NADH + H+ -> xanthine + NAD+ + H2O + formaldehyde (immediate degradation via the NdmCDE complex) [Kim 2019]
Substrates and products in Pseudomonas putida: 7-methylxanthine + O2 + NADH + H+ -> xanthine + NAD+ + H2O + formaldehyde [Glück 1988]; 7-methylxanthine + O2 + NADPH + H+ -> xanthine + NADP+ + H2O + formaldehyde [Glück 1988]; 1,7-dimethylxanthine + 2 O2 + 2 NADH + 2 H+ -> xanthine + 2 NAD+ + 2 H2O + 2 formaldehyde (i.e. paraxanthine, NADH is the preferred cofactor of reductase component of the N-demethylase holoenzyme (Ccr). The product 7-methylxanthine is further demethylated to xanthine. 1,7-Dimethylxanthine (paraxanthine) demethylation is 22% of the activity compared to demethylation of 7-methylxanthine. Activity is absolutely dependent of oxygen as a cosubstrate) [Summers 2011]; 1,7-dimethylxanthine + 2 O2 + 2 NADPH + 2 H+ -> xanthine + 2 NADP+ + 2 H2O + 2 formaldehyde (i.e. paraxanthine, activity of the reductase component of the N-demethylase holoenzyme (Ccr) with NADPH is 22% of that with NADH. The enzyme also catalyzes the further demethylation of the product 7-methylxanthine to xanthine. Activity is absolutely dependent of oxygen as a cosubstrate) [Summers 2011]; 1,7-dimethylxanthine + O2 + NADH + H+ -> 7-methylxanthine + NAD+ + H2O + formaldehyde (i.e. paraxanthine, NADH is the preferred cofactor of reductase component of the N-demethylase holoenzyme (Ccr). The product 7-methylxanthine is further demethylated to xanthine. 1,7-Dimethylxanthine (paraxanthine) demethylation is 22% of the activity compared to demethylation of 7-methylxanthine. Activity is absolutely dependent of oxygen as a cosubstrate) [Summers 2011]; 1,7-dimethylxanthine + O2 + NADPH + H+ -> 7-methylxanthine + NADP+ + H2O + formaldehyde (i.e. paraxanthine, activity of the reductase component of the N-demethylase holoenzyme (Ccr) with NADPH is 22% of that with NADH. The enzyme also catalyzes the further demethylation of the product 7-methylxanthine to xanthine. Activity is absolutely dependent of oxygen as a cosubstrate) [Summers 2011]; 3-methylxanthine + O2 + NADH + H+ -> xanthine + NAD+ + H2O + formaldehyde (3-methylxanthine demethylation is 12% of the activity compared to demethylation of 7-methylxanthine. Activity is absolutely dependent of oxygen as a cosubstrate) [Summers 2011]; 7-methylxanthine + O2 + NADH + H+ -> xanthine + NAD+ + H2O + formaldehyde (the enzyme most actively demethylates 7-methylxanthine. Activity is absolutely dependent of oxygen as a cosubstrate) [Summers 2011]; caffeine + 2 O2 + 2 NADH + 2 H+ -> 7-methylxanthine + 2 NAD+ + 2 H2O + 2 formaldehyde (i.e. 1,3,7-trimethylxanthine. Caffeine demethylation is 7% of the activity compared to demethylation of 7-methylxanthine. Activity is absolutely dependent of oxygen as a cosubstrate) [Summers 2011]
Substrates and products in Pseudomonas putida: caffeine + 3 O2 + 3 NADH + 3 H+ -> xanthine + 3 NAD+ + 3 H2O + 3 formaldehyde (i.e. 1,3,7-trimethylxanthine. Caffeine demethylation is 7% of the activity compared to demethylation of 7-methylxanthine. Activity is absolutely dependent of oxygen as a cosubstrate) [Summers 2011]; caffeine + O2 + NADH + H+ -> 1,7-dimethylxanthine + NAD+ + H2O + formaldehyde (i.e. 1,3,7-trimethylxanthine. Caffeine demethylation is 7% of the activity compared to demethylation of 7-methylxanthine. Activity is absolutely dependent of oxygen as a cosubstrate) [Summers 2011]; caffeine + O2 + NADH + H+ -> theobromine + NAD+ + H2O + formaldehyde (i.e. 1,3,7-trimethylxanthine. Caffeine demethylation is 7% of the activity compared to demethylation of 7-methylxanthine. Activity is absolutely dependent of oxygen as a cosubstrate) [Summers 2011]; Ndm exhibits broad-based activity towards caffeine, theophylline, theobromine, 7-methylxanthine and 3-methylxanthine, all of which are growth substrates for Pseudomonas putida CBB5. Production of xanthine from all of these methylxanthines is confirmed. Ndm is most active on 7-methylxanthine, followed by 1,7-dimethylxanthine (paraxanthine), theobromine, 3-methylxanthine, caffeine and theophylline. Ndm does not catalyse O-demethylation of vanillate or vanillin, even after prolonged incubation [Summers 2011]; theobromine + 2 O2 + 2 NADH + 2 H+ -> xanthine + 2 NAD+ + 2 H2O + 2 formaldehyde (i.e. 3,7-dimethylxanthine. Theobromine demethylation is 13% of the activity compared to demethylation of 7-methylxanthine. Activity is absolutely dependent of oxygen as a cosubstrate) [Summers 2011]; theobromine + O2 + NADH + H+ -> 3-methylxanthine + NAD+ + H2O + formaldehyde (i.e. 3,7-dimethylxanthine. Theobromine demethylation is 13% of the activity compared to demethylation of 7-methylxanthine. Activity is absolutely dependent of oxygen as a cosubstrate) [Summers 2011]; theobromine + O2 + NADH + H+ -> 7-methylxanthine + NAD+ + H2O + formaldehyde (i.e. 3,7-dimethylxanthine. Theobromine demethylation is 13% of the activity compared to demethylation of 7-methylxanthine. Activity is absolutely dependent of oxygen as a cosubstrate) [Summers 2011]; theophylline + 2 O2 + 2 NADH + 2 H+ -> xanthine + 2 NAD+ + 2 H2O + 2 formaldehyde (1,3-dimethylxanthine. Theophylline demethylation is 3% of the activity compared to demethylation of 7-methylxanthine. Activity is absolutely dependent of oxygen as a cosubstrate) [Summers 2011]; theophylline + O2 + NADH + H+ -> 1-methylxanthine + NAD+ + H2O + formaldehyde (1,3-dimethylxanthine. Theophylline demethylation is 3% of the activity compared to demethylation of 7-methylxanthine. Activity is absolutely dependent of oxygen as a cosubstrate) [Summers 2011]
Substrates and products in Pseudomonas putida: theophylline + O2 + NADH + H+ -> 3-methylxanthine + NAD+ + H2O + formaldehyde (1,3-dimethylxanthine. Theophylline demethylation is 3% of the activity compared to demethylation of 7-methylxanthine. Activity is absolutely dependent of oxygen as a cosubstrate) [Summers 2011]; 3,7-dimethylxanthine + O2 + NAD(P)H + H+ -> monomethylxanthine + formaldehyde + NADP+ (theobromine demethylase) [Dash 2006]; 7-methylxanthine + O2 + NAD(P)H + H+ -> xanthine + formaldehyde + NADP+ (heteroxanthine demethylase, substrate-selective) [Dash 2006]; no activity of the heteroxanthine demethylase, when either caffeine or dimethylxanthines are used as substrates [Dash 2006]; theophylline + O2 + NADH + H+ -> 3-methylxanthine + NAD+ + H2O + formaldehyde [Algharrawi 2017]; 7-methylxanthine + O2 + NADH + H+ -> xanthine + NAD+ + H2O + formaldehyde (NdmC specifically detaches methyl groups from the N-7 position of methylxanthine derivatives) [Kim 2019]
Cofactors in Pseudomonas putida: NADH (preferred cofactor of Ccr (reductase component of the N-demethylase holoenzyme)) [Summers 2011]; NADPH (activity of Ccr (reductase component of the N-demethylase holoenzyme) with NADPH is 22% of that with NADH) [Summers 2011]; NAD(P)H (dependent on) [Dash 2006]; NADH [Summers 2012, Summers 2013, Kim 2019]; NADH (NdmA enzyme is a Rieske (2Fe-2S) non-heme iron monooxygenase that requires a partner reductase, NdmD, to transfer electrons from NADH) [Algharrawi 2017]; [2Fe-2S]-center (NdmA enzyme is a Rieske (2Fe-2S) non-heme iron monooxygenase that requires a partner reductase, NdmD, to transfer electrons from NADH) [Algharrawi 2017]
Metals and ions in Pseudomonas putida: Ca2+ (1 mM, activation to 123% of control) [Glück 1988]; Mg2+ (1 mM, activation to 132% of control) [Glück 1988]; Fe2+ (preincubation of Ndm for 15 min with 1 mM Fe2+, followed by desalting, increases the iron content to 20.1 mol per mol hexameric N-demethylase component (Ndm) of the N-demethylase holoenzyme. After this treatment, Ndm specific activity increases about 6fold (when 50 mM Fe2+ is present in the enzyme reaction mixture). N-Demethylase component (Ndm) of the N-demethylase holoenzyme is deduced to be a Rieske [2Fe-2S]-domain containing non-haem iron oxygenase) [Summers 2011]; Iron (a Rieske nonheme iron monooxygenase. The enzyme contains 2 mol of iron per mol of monomer) [Summers 2012]; Iron (contains a non-heme iron domain) [Summers 2013]; Fe2+ (NdmA enzyme is a Rieske (2Fe-2S) non-heme iron monooxygenase) [Algharrawi 2017]
Inhibitors (-) in Pseudomonas putida: Ag+ (0.2 mM, complete inhibition) [Glück 1988]; Co2+ (0.2 mM, 40% inhibition) [Glück 1988]; Cu2+ (0.2 mM, complete inhibition) [Glück 1988]; Fe2+ (1 mM, 37% inhibition) [Glück 1988]; Hg2+ (1 mM, 98% inhibition) [Glück 1988]; Sn2+ (0.2 mM, 17% inhibition) [Glück 1988]; Zn2+ (0.2 mM, complete inhibition) [Glück 1988]; Zn2+ (theobromine demethylase enzyme is inhibited by Zn2+, which generates the accumulation of theobromine) [Dash 2006]
KM in Pseudomonas putida: 0.113 mM for O2 (pH and temperature not specified in the publication) [Glück 1988]; 0.0504 mM for 1,7-dimethylxanthine (pH 7.5, 30°C, kinetic parameters for two-subunit N-demethylase component (Ndm), in the presence of saturating amounts of Ccr (reductase component with cytochrome c reductase activity) and 50 mM Fe2+) [Summers 2011]; 0.0638 mM for 7-methylxanthine (pH 7.5, 30°C, kinetic parameters for two-subunit N-demethylase component (Ndm), in the presence of saturating amounts of Ccr (reductase component with cytochrome c reductase activity) and 50 mM Fe2+) [Summers 2011]; 1.1 mM for 3,7-Dimethylxanthine (theobromine demethylase, pH and temperature not specified in the publication) [Dash 2006]; 0.0153 mM for 7-methylxanthine (in 50 mM potassium phosphate buffer (pH 7.5) at 30°C) [Summers 2013]; 0.037 mM for Caffeine (pH and temperature not specified in the publication) [Algharrawi 2017]
kcat in Pseudomonas putida: 0.27 s-1 for 1,7-dimethylxanthine (pH 7.5, 30°C, kinetic parameters for two-subunit N-demethylase component (Ndm), in the presence of saturating amounts of Ccr (reductase component with cytochrome c reductase activity) and 50 mM Fe2+) [Summers 2011]; 1.58 s-1 for 7-methylxanthine (pH 7.5, 30°C, kinetic parameters for two-subunit N-demethylase component (Ndm), in the presence of saturating amounts of Ccr (reductase component with cytochrome c reductase activity) and 50 mM Fe2+) [Summers 2011]; 0.16 s-1 for 7-methylxanthine (in 50 mM potassium phosphate buffer (pH 7.5) at 30°C) [Summers 2013]; 3.17 s-1 for Caffeine (pH and temperature not specified in the publication) [Algharrawi 2017]
kcat/KM in Pseudomonas putida: 5.4 mM-1 s-1 for 1,7-dimethylxanthine (pH 7.5, 30°C, kinetic parameters for two-subunit N-demethylase component (Ndm), in the presence of saturating amounts of Ccr (reductase component with cytochrome c reductase activity) and 50 mM Fe2+) [Summers 2011]; 24.8 mM-1 s-1 for 7-methylxanthine (pH 7.5, 30°C, kinetic parameters for two-subunit N-demethylase component (Ndm), in the presence of saturating amounts of Ccr (reductase component with cytochrome c reductase activity) and 50 mM Fe2+) [Summers 2011]; 10.17 mM-1 s-1 for 7-methylxanthine (in 50 mM potassium phosphate buffer (pH 7.5) at 30°C) [Summers 2013]; 85.68 mM-1 s-1 for Caffeine (pH and temperature not specified in the publication) [Algharrawi 2017]
Specific activity in Pseudomonas putida: 55.4 µmol/min/mg (pH 7.5, 30°C, activity with paraxanthine) [Summers 2011]
Function in Pseudomonas putida: evolution (catabolism of caffeine in microorganisms commences via two possible mechanisms: demethylation and oxidation. Through the demethylation route, the major metabolite formed in fungi is theophylline, whereas theobromine is the major metabolite in bacteria) [Dash 2006]; metabolism (catabolism of caffeine in microorganisms commences via two possible mechanisms: demethylation and oxidation. Through the demethylation route, the major metabolite formed in fungi is theophylline, whereas theobromine is the major metabolite in bacteria. Catabolism of caffeine in microorganisms, overview) [Dash 2006]; physiological function (the enzyme NdmA catalyzes NADH-dependent N1-demethylation of caffeine to theobromine and theophylline to 3-methylxanthine, and subsequently to 7-methylxanthine, and xanthine. The oxidoreductase NdmD, UniProt ID H9N291, catalyzes the oxidation of NADH and transfers electrons to NdmA and NdmB, which catalyze the N-demethylation reaction) [Algharrawi 2017]; metabolism (Rieske nonheme iron oxygenases (ROs) catalyze the initial oxygenation reaction of aromatic compounds by enantio- and regiospecific reactions. The type of RO in Pseudomonas putida strain CBB5, consists of NdmA, NdmB, and NdmC, which specifically detach methyl groups from the N-1, N-3, and N-7 positions of methylxanthine derivatives, respectively. A single formaldehyde is produced whenever one N-linked methyl group is detached, indicating that NdmA, NdmB, and NdmC are monooxygenases.The N-demethylation of caffeine to xanthine occurs via three steps; NdmA and NdmB catalyze the initial two steps of N-demethylation, and the intermediate product, 7-methylxanthine, is further catalyzed to xanthine by an unusual RO-reductase complex, the NdmCDE heterotrimer. Heterohexamerization of NdmA and NdmB under physiological conditions. NdmD is the RO reductase that forms a stable ternary complex with NdmC and NdmE (NdmCDE). Since NdmC detaches the N-7 methyl group from methylxanthine derivatives, the NdmCDE complex is responsible for the last N-demethylation step of caffeine to xanthine. But NdmD is also needed by both NdmA and NdmB for electron transport from NADH to the oxygen activation site. Therefore, it is expected that transient interaction would exist between them. Electron transfer pathway from the ferredoxin domain of NdmD to caffeine in the catalytic site of NdmA. Enzyme complex structure analysis structure-function analysis, overview) [Kim 2019]; physiological function (some bacteria, such as Pseudomonas putida strain CBB5, utilize caffeine as a sole carbon and nitrogen source by degrading it through sequential N-demethylation catalyzed by five enzymes: NdmA, NdmB, NdmC, NdmD, and NdmE. Enzyme NdmC specifically detaches methyl groups from the N-7 position of methylxanthine derivatives, NdmC is a monooxygenase) [Kim 2019]
Source tissue in Pseudomonas putida: cell culture (soil bacterium Pseudomonas putida strain CBB5 can use caffeine (1,3,7-trimethylxanthine) as a sole carbon and nitrogen source) [Kim 2019]
Variants in Pseudomonas putida: production of theobromine and paraxanthine by engineered Escherichia coli expressing the enzyme NdmA and NdmN from Psseudomonas putida CBS5, method evaluation and optimization. Addition of metal ions is not required, additon of Co2+ and Zn2+ might inhibit the process [Algharrawi 2017]; H120A/D237A (site-directed mutagenesis, catalytically inactive mutant) [Kim 2019]
Subunits in Pseudomonas putida: the soluble N-demethylase holoenzyme is composed of two components, a reductase component with cytochrome c reductase activity (Ccr) and a two-subunit N-demethylase component (Ndm), the native Ndm enzyme is probably composed of the two subunits (40000 Da (NdmA) and 35000 Da (NdmB)) in a hexameric configuration [Summers 2011]; x * 41000, theobromine demethylase, SDS-PAGE, x * 36600-43500, caffeine demethylase complex, SDS-PAGE [Dash 2006]; x * 67000, SDS-PAGE [Summers 2012]; the enzyme occurs as a Rieske nonheme iron oxygenase (RO)-reductase complex, the NdmCDE heterotrimer. NdmCDE domain architecture analysis, NdmC contains the ligand-binding domain, and the remaining Rieske domain must be nonfunctional because the metal coordinating residues are not conserved. Instead, a potentially functional, unique Rieske domain is located at the N-terminus of NdmD. In addition to the N-terminal Rieske domain, NdmD is composed of a flavin mononucleotide (FMN)-binding domain, an NADH-binding domain, and a C-terminal plant-type ferredoxin domain. NdmE has no discernable function, but exhibits high structural similarity to many glutathione-S-transferases. NdmE might facilitate complex formation by structural alignment [Kim 2019]
Molecular weight in Pseudomonas putida: 240000 Da (gel filtration, two-subunit N-demethylase component (Ndm) of the N-demethylase holoenzyme) [Summers 2011]; 41000 Da (x * 41000, theobromine demethylase, SDS-PAGE, x * 36600-43500, caffeine demethylase complex, SDS-PAGE) [Dash 2006]; 67000 Da (x * 67000, SDS-PAGE) [Summers 2012]
pH optimum in Pseudomonas putida: 7.3 [Glück 1988]; 7.5 (assay at) [Summers 2011, Kim 2019]; 6 (caffeine demethylase) [Dash 2006]; 7.3 (heteroxanthine demethylase) [Dash 2006]
pH range in Pseudomonas putida: 6.5-8 (about 50% of maximal activity) [Summers 2011]
Temperature optimum in Pseudomonas putida: 30-35 °C [Glück 1988]; 30 °C (assay at) [Summers 2011, Kim 2019]; 22-24 °C (caffeine demethylase) [Dash 2006]; 30-35 °C (heteroxanthine demethylase) [Dash 2006]; 30 °C (in vivo assay, recombinant enzyme) [Algharrawi 2017]
Thermal stability in Pseudomonas putida: 45 °C (1 min, complete inactivation) [Glück 1988]
Stability in Pseudomonas putida: stabilization can be achieved by addition of either glycerol (20%), bovine serum albumin (10 mg/ml), dithiothreitol (1 mM) or the substrate 7-methylxanthine (1 mM). Storage under nitrogen atmosphere has a stabilizing influence. The addition of caffeine (1 mM), dimethylxanthines (1 mM) and protease inhibitors (pepstatin A, PMSF, 0.1 mM) is without influence on stability [Glück 1988]
Storage in Pseudomonas putida: 4°C, pH 6.0, 94% loss of activity after 24 h [Glück 1988]; -80°C, two-subunit N-demethylase component (Ndm) of the N-demethylase holoenzyme is stable for over 1 month [Summers 2011]; 4°C, 5 days, two-subunit N-demethylase component (Ndm) of the N-demethylase holoenzyme is stabel for at lewast 5 days [Summers 2011]; similar to caffeine demethylase, heteroxanthinedemethylase is also unstable and loss of activity occurs upon storage [Dash 2006]
Cloning in Pseudomonas putida: expressed in Escherichia coli BL21(DE3) cells [Summers 2012, Summers 2013]; gene ndmA, recombinant expression of ndmA and ndmD genes in Escherichia coli [Algharrawi 2017]; gene ndmC, recombinant overexpression of His-tagged wild-type and mutant NdmC proteins, coexpression with NdmD and NdmE [Kim 2019]
Purification in Pseudomonas putida: partial [Glück 1988]; purification of two-subunit N-demethylase component (Ndm) of the N-demethylase holoenzyme [Summers 2011]; native heteroxanthine demethylase partially [Dash 2006]; Ni-NTA column chromatography [Summers 2012]; Ni-NTA column chromatography and Sephacryl S200 gel filtration [Summers 2013]; recombinant His-tagged wild-type and mutant NdmC proteins by nickel affinity chromatography and gel filtration [Kim 2019]
Application in Pseudomonas putida: medicine (methylxanthine intermediates of caffeine catabolism obtained by the action of N-demethylases have many applications. In medicine, theobromine and theophylline are used as diuretics, vasodilators, and myocardial stimulants. Monomethylxanthines can be converted to effective caffeine derivatives by chemical derivatization and hence can serve as interesting alternatives to caffeine. Xanthine also finds pharmaceutical application in drugs for treatment of asthma. The biotechnological potential of N-demethylases therefore lies not only in general decaffeination purposes but also in specific product recovery from caffeine) [Dash 2006]; pharmacology (methylxanthine intermediates of caffeine catabolism obtained by the action of N-demethylases have many applications. In medicine, theobromine and theophylline are used as diuretics, vasodilators, and myocardial stimulants. Monomethylxanthines can be converted to effective caffeine derivatives by chemical derivatization and hence can serve as interesting alternatives to caffeine. Xanthine also finds pharmaceutical application in drugs for treatment of asthma. The biotechnological potential of N-demethylases therefore lies not only in general decaffeination purposes but also in specific product recovery from caffeine) [Dash 2006]
Names used in Pseudomonas putida: caffeine demethylase [Dash 2006]; heteroxanthine demethylase [Dash 2006]; N-demethylase [Dash 2006]; theobromine demethylase [Dash 2006]; 7-methylxanthine-specific N-demethylase [Summers 2012]; methylxanthine N-demethylase [Summers 2012]; NdmC [Summers 2012, Summers 2013, Kim 2019]; ndmA [Algharrawi 2017]; bacterial N-demethylase [Kim 2019]

Protein in Pseudomonas putida CBB5: studied in [Summers 2011]; ndmC (M1EY73) [Summers 2012, Summers 2013, Kim 2019]; ndmA (H9N289) [Algharrawi 2017]
Natural substrates and products in Pseudomonas putida CBB5: 7-methylxanthine + O2 + NAD(P)H + H+ -> xanthine + NAD(P)+ + H2O + formaldehyde (part of the caffeine degradation pathway in Pseudomonas putida) [Summers 2011]; 7-methylxanthine + O2 + NADH + H+ -> xanthine + NAD+ + H2O + formaldehyde (specific substrate) [Summers 2012]; caffeine, paraxanthine, and theobromine are not demethylated by the enzyme [Summers 2012]; 7-methylxanthine + O2 + NADH + H+ -> xanthine + NAD+ + H2O + formaldehyde (the N7-demethylation reaction absolutely requires a unique, tightly bound protein complex composed of NdmC, NdmD, and NdmE. NdmE functions as a noncatalytic subunit that serves a structural role in the complexation of the oxygenase (NdmC) and Rieske domains (NdmD)) [Summers 2013]; no activity toward caffeine or theobromine [Summers 2013]; 7-methylxanthine + O2 + NADH + H+ -> xanthine + NAD+ + H2O + formaldehyde [Algharrawi 2017]; caffeine + O2 + NADH + H+ -> theobromine + NAD+ + H2O + formaldehyde [Algharrawi 2017]; enzyme NdmA catalyzes NADH-dependent N1-demethylation of caffeine to theobromine and theophylline to 3-methylxanthine, and subsequently to 7-methylxanthine, and xanthine. Theobromine is the major product due to highly selective N1-demethylation caffeine by NdmA. But the minor production of paraxanthine from caffeine is due to slight promiscuity of the NdmA towards the N3-position on the caffeine molecule. Direct N-demethylation of caffeine at the N3 position does not occur appreciably with the three N-demethylases involved in caffeine degradation in CBB5 [Algharrawi 2017]; 7-methylxanthine + O2 + NADH + H+ -> xanthine + NAD+ + H2O + formaldehyde (immediate degradation via the NdmCDE complex) [Kim 2019]
Substrates and products in Pseudomonas putida CBB5: 1,7-dimethylxanthine + 2 O2 + 2 NADH + 2 H+ -> xanthine + 2 NAD+ + 2 H2O + 2 formaldehyde (i.e. paraxanthine, NADH is the preferred cofactor of reductase component of the N-demethylase holoenzyme (Ccr). The product 7-methylxanthine is further demethylated to xanthine. 1,7-Dimethylxanthine (paraxanthine) demethylation is 22% of the activity compared to demethylation of 7-methylxanthine. Activity is absolutely dependent of oxygen as a cosubstrate) [Summers 2011]; 1,7-dimethylxanthine + 2 O2 + 2 NADPH + 2 H+ -> xanthine + 2 NADP+ + 2 H2O + 2 formaldehyde (i.e. paraxanthine, activity of the reductase component of the N-demethylase holoenzyme (Ccr) with NADPH is 22% of that with NADH. The enzyme also catalyzes the further demethylation of the product 7-methylxanthine to xanthine. Activity is absolutely dependent of oxygen as a cosubstrate) [Summers 2011]; 1,7-dimethylxanthine + O2 + NADH + H+ -> 7-methylxanthine + NAD+ + H2O + formaldehyde (i.e. paraxanthine, NADH is the preferred cofactor of reductase component of the N-demethylase holoenzyme (Ccr). The product 7-methylxanthine is further demethylated to xanthine. 1,7-Dimethylxanthine (paraxanthine) demethylation is 22% of the activity compared to demethylation of 7-methylxanthine. Activity is absolutely dependent of oxygen as a cosubstrate) [Summers 2011]; Ndm exhibits broad-based activity towards caffeine, theophylline, theobromine, 7-methylxanthine and 3-methylxanthine, all of which are growth substrates for Pseudomonas putida CBB5. Production of xanthine from all of these methylxanthines is confirmed. Ndm is most active on 7-methylxanthine, followed by 1,7-dimethylxanthine (paraxanthine), theobromine, 3-methylxanthine, caffeine and theophylline. Ndm does not catalyse O-demethylation of vanillate or vanillin, even after prolonged incubation [Summers 2011]; theophylline + O2 + NADH + H+ -> 3-methylxanthine + NAD+ + H2O + formaldehyde [Algharrawi 2017]; 7-methylxanthine + O2 + NADH + H+ -> xanthine + NAD+ + H2O + formaldehyde (NdmC specifically detaches methyl groups from the N-7 position of methylxanthine derivatives) [Kim 2019]

Protein in Pseudomonas sp. NCIM 5235: A0A2U9IY60 (isolated from coffee plantation soil in Ooty, India) [Retnadhas 2018]
Natural substrates and products in Pseudomonas sp. NCIM 5235: 7-methylxanthine + O2 + NAD(P)H + H+ -> xanthine + NAD(P)+ + H2O + formaldehyde [Retnadhas 2018]
Substrates and products in Pseudomonas sp. NCIM 5235: 7-methylxanthine + O2 + NAD(P)H + H+ -> xanthine + NAD(P)+ + H2O + formaldehyde [Retnadhas 2018]
Cofactors in Pseudomonas sp. NCIM 5235: NAD(P)H [Retnadhas 2018]
Function in Pseudomonas sp. NCIM 5235: evolution the N-terminal Rieske domain found in NdmD is a product of domain shuffling between NdmC and NdmD during evolution and is not required for its reductase activity [Retnadhas 2018]; based on the sequence of a genomic fragment, caffeine demethylation enzyme system found in Pseudomonas sp. is predicted to consist of a two-component Rieske monooxygenases namely NdmA and NdmB specific towards methyl groups at 1 and 3 positions in xanthine ring respectively and one kind of three-component Rieske monooxygenase system comprising a monooxygenase NdmC specific towards 7-methylxanthine, a reductase component NdmD and a structural protein NdmE. NdmD also acts as the reductase component for NdmA and NdmB. The Rieske domain present in NdmD serves to function as an electron transfer domain during catalysis by NdmC as it lacks its own Rieske domain. NdmC forms a large multi-subunit complex comprising 2 monomeric units of each NdmC, NdmD, and NdmE and follows the typical electron flow pattern of Rieske oxygenases. The N-terminal Rieske domain found in NdmD is a product of domain shuffling between NdmC and NdmD during evolution and is not required for its reductase activity [Retnadhas 2018]; physiological function Pseudomonas sp. NCIM 5235 is a caffeine-degrading bacterial strain that metabolizes caffeine by sequential demethylation using methylxanthine demethylases, including 7-methylxanthine demethylase NdmC. These enzymes belong to the class of two-component Rieske oxygenases and require an oxidoreductase, NdmD, for efficient catalysis. Three oxygenases (NdmA, NdmB, and NdmC) specific towards methyl groups at 1, 3, and 7 positions in xanthine ring share a common reductase component, NdmD, analysis of NdmD parameters and function, overview. Another structural protein and oxidoreductase NdmE has also been shown to be required for catalysis by NdmC. Rieske oxygenases are an important class of enzymes that have been reported to play a major role in the degradation of xenobiotic compounds and drugs Pseudomonas sp. NCIM 5235 [Retnadhas 2018]
Source tissue in Pseudomonas sp. NCIM 5235: cell culture strain NCIM 5235 can utilize caffeine as sole source of carbon and nitrogen for growth [Retnadhas 2018]
Subunits in Pseudomonas sp. NCIM 5235: More NdmC forms a large multi-subunit complex comprising 2 monomeric units of each NdmC, NdmD, and NdmE and follows the typical electron flow pattern of Rieske oxygenases. The Rieske domain present in NdmD serves to function as an electron transfer domain during catalysis by NdmC as it lacks its own Rieske domain [Retnadhas 2018]
Cloning in Pseudomonas sp. NCIM 5235: gene ndmC, genetic organization of caffeine-degrading genes and its isolation [Retnadhas 2018]
Names used in Pseudomonas sp. NCIM 5235: NdmC [Retnadhas 2018]

References:
[Glück 1988] Glück, M.; Lingens, F. Heteroxanthinedemethylase, a new enzyme in the degradation of caffeine by Pseudomonas putida (1988), Appl. Microbiol. Biotechnol., 28, 59-62.
[Summers 2011] Summers, R.M.; Louie, T.M.; Yu, C.L.; Subramanian, M. Characterization of a broad-specificity non-haem iron N-demethylase from Pseudomonas putida CBB5 capable of utilizing several purine alkaloids as sole carbon and nitrogen source (2011), Microbiology, 157, 583-592.
[Dash 2006] Dash, S.S.; Gummadi, S.N. Catabolic pathways and biotechnological applications of microbial caffeine degradation (2006), Biotechnol. Lett., 28, 1993-2002.
[Summers 2012] Summers, R.M.; Louie, T.M.; Yu, C.L.; Gakhar, L.; Louie, K.C.; Subramanian, M. Novel, highly specific N-demethylases enable bacteria to live on caffeine and related purine alkaloids (2012), J. Bacteriol., 194, 2041-2049.
[Summers 2013] Summers, R.M.; Seffernick, J.L.; Quandt, E.M.; Yu, C.L.; Barrick, J.E.; Subramanian, M.V. Caffeine junkie: an unprecedented glutathione S-transferase-dependent oxygenase required for caffeine degradation by Pseudomonas putida CBB5 (2013), J. Bacteriol., 195, 3933-3939.
[Algharrawi 2017] Algharrawi, K.; Summers, R.; Subramanian, M. Production of theobromine by N-demethylation of caffeine using metabolically engineered E. coli (2017), Biocatal. Agricult. Biotechnol., 11, 153-160 .
[Retnadhas 2018] Retnadhas, S.; Gummadi, S.N. Identification and characterization of oxidoreductase component (NdmD) of methylxanthine oxygenase system in Pseudomonas sp. NCIM 5235 (2018), Appl. Microbiol. Biotechnol., 102, 7913-7926 .
[Kim 2019] Kim, J.H.; Kim, B.H.; Brooks, S.; Kang, S.Y.; Summers, R.M.; Song, H.K. Structural and mechanistic insights into caffeine degradation by the bacterial N-demethylase complex (2019), J. Mol. Biol., 431, 3647-3661 .